MNXR158150: Hexosaminidase A, Lysosomal

Reaction: N-acetyl-D-galactosamine + GD3 (homo sapiens) = GD2 (homo sapiens) + H2O
Not balanced or not checked.
Compounds:
- N-acetyl-D-galactosamine (MNXM1105933; chebi:28037), C8H15NO6, charge 0, SMILES CC(=O)N[C@H]1C(O)O[C@H](CO)[C@H](O)[C@@H]1O
- GD3 (homo sapiens) (MNXM6274; biggM:gd3_hs), C53H88N3O29*, charge -2, SMILES [*]C(=O)N[C@@H](CO[C@@H]1O[C@H](CO)[C@@H](O[C@@H]2O[C@H](CO)[C@H](O)[C@H](O[C@]3(C(=O)[O-])C[C@H](O)[C@@H](NC(C)=O)C([C@H](O)[C@@H](CO)O[C@]4(C(=O)[O-])C[C@H](O)[C@@H](NC(C)=O)C([C@H](O)[C@H](O)CO)O4)O3)[C@H]2O)[C@H](O)[C@H]1O)[C@H](O)/C=C/CCCCCCCCCCCCC
- GD2 (homo sapiens) (MNXM11646; biggM:gd2_hs), C61H101N4O34*, charge -2, SMILES [*]C(=O)N[C@@H](CO[C@@H]1O[C@H](CO)[C@@H](O[C@@H]2O[C@H](CO)[C@H](O[C@@H]3O[C@H](CO)[C@H](O)[C@H](O)[C@H]3NC(C)=O)[C@H](O[C@]3(C(=O)[O-])C[C@H](O)[C@@H](NC(C)=O)C([C@H](O)[C@@H](CO)O[C@]4(C(=O)[O-])C[C@H](O)[C@@H](NC(C)=O)C([C@H](O)[C@H](O)CO)O4)O3)[C@H]2O)[C@H](O)[C@H]1O)[C@H](O)/C=C/CCCCCCCCCCCCC
- H2O (WATER; mnx:WATER), H2O, charge 0, SMILES [H]O[H]

The same reaction in each source database:
- BiGG HEXA2l (Hexosaminidase A, Lysosomal): N-Acetyl-D-galactosamine + GD3 (homo sapiens) = H2O H2O + GD2 (homo sapiens)
